Reaction: NADH (MNXM10) + acetyl-CoA (MNXM1104266) + (5Z,8Z,11Z,14Z)-eicosatetraenoyl-CoA (MNXM1104493) + FADH2 (MNXM1105762) + 3 H(+) (MNXM1) = (7Z,10Z,13Z,16Z)-docosatetraenoyl-CoA (MNXM1104760) + FAD (MNXM1364149) + CoA (MNXM727276) + NAD(+) (MNXM8) + H2O (WATER)
Mass and charge balanced.
Compounds:
- NADH (MNXM10; chebi:57945), C21H27N7O14P2, charge -2, SMILES NC(=O)C1=CN([C@@H]2O[C@H](COP(=O)([O-])OP(=O)([O-])OC[C@H]3O[C@@H](N4C=NC5=C4N=CN=C5N)[C@H](O)[C@@H]3O)[C@@H](O)[C@H]2O)C=CC1
- acetyl-CoA (MNXM1104266; chebi:57288), C23H34N7O17P3S, charge -4, SMILES CC(=O)SCCNC(=O)CCNC(=O)[C@H](O)C(C)(C)COP(=O)([O-])OP(=O)([O-])OC[C@H]1O[C@@H](N2C=NC3=C2N=CN=C3N)[C@H](O)[C@@H]1OP(=O)([O-])[O-]
- (5Z,8Z,11Z,14Z)-eicosatetraenoyl-CoA (MNXM1104493; chebi:57368), C41H62N7O17P3S, charge -4, SMILES CCCCC/C=C\C/C=C\C/C=C\C/C=C\CCCC(=O)SCCNC(=O)CCNC(=O)[C@H](O)C(C)(C)COP(=O)([O-])OP(=O)([O-])OC[C@H]1O[C@@H](N2C=NC3=C2N=CN=C3N)[C@H](O)[C@@H]1OP(=O)([O-])[O-]
- FADH2 (MNXM1105762; chebi:58307), C27H33N9O15P2, charge -2, SMILES CC1=CC2=C(C=C1C)N(C[C@H](O)[C@H](O)[C@H](O)COP(=O)([O-])OP(=O)([O-])OC[C@H]1O[C@@H](N3C=NC4=C3N=CN=C4N)[C@H](O)[C@@H]1O)C1=C(N2)C(=O)NC(=O)N1
- H(+) (MNXM1; mnx:PROTON), H, charge 1, SMILES [H+]
- (7Z,10Z,13Z,16Z)-docosatetraenoyl-CoA (MNXM1104760; chebi:73856), C43H66N7O17P3S, charge -4, SMILES CCCCC/C=C\C/C=C\C/C=C\C/C=C\CCCCCC(=O)SCCNC(=O)CCNC(=O)[C@H](O)C(C)(C)COP(=O)([O-])OP(=O)([O-])OC[C@H]1O[C@@H](N2C=NC3=C2N=CN=C3N)[C@H](O)[C@@H]1OP(=O)([O-])[O-]
- FAD (MNXM1364149; chebi:57692), C27H33N9O15P2, charge 0, SMILES CC1=CC2=C(C=C1C)N(C[C@H](O)[C@H](O)[C@H](O)COP(=O)(O)OP(=O)(O)OC[C@H]1O[C@@H](N3C=NC4=C3N=CN=C4N)[C@H](O)[C@@H]1O)C1=NC(=O)NC(=O)C1=N2
- CoA (MNXM727276; chebi:57287), C21H32N7O16P3S, charge -4, SMILES CC(C)(COP(=O)([O-])OP(=O)([O-])OC[C@H]1O[C@@H](N2C=NC3=C2N=CN=C3N)[C@H](O)[C@@H]1OP(=O)([O-])[O-])[C@@H](O)C(=O)NCCC(=O)NCCS
- NAD(+) (MNXM8; chebi:57540), C21H26N7O14P2, charge -1, SMILES NC(=O)C1=CC=C[N+]([C@@H]2O[C@H](COP(=O)([O-])OP(=O)([O-])OC[C@H]3O[C@@H](N4C=NC5=C4N=CN=C5N)[C@H](O)[C@@H]3O)[C@@H](O)[C@H]2O)=C1
- H2O (WATER; mnx:WATER), H2O, charge 0, SMILES [H]O[H]

The same reaction in each source database:
- BiGG: Acetyl-CoA + Flavin adenine dinucleotide reduced + H+ + Nicotinamide adenine dinucleotide - reduced + C20:4-CoA = Coenzyme A + Flavin adenine dinucleotide oxidized + H2O H2O + Nicotinamide adenine dinucleotide + Adrenyl coenzyme A
- VMH: Water + Nicotinamide adenine dinucleotide + Coenzyme A + Flavin adenine dinucleotide oxidized + adrenyl coenzyme A => h + Nicotinamide adenine dinucleotide - reduced + Acetyl-CoA + Flavin adenine dinucleotide reduced + arachidonoyl-CoA(4-)

Names: Beta oxidation of long chain fatty acid

Source identifiers: BiGG FAOXC2242046m, VMH FAOXC2242046m
MetaNetX MNXR99349
